Text mining of the figure suggests these Homo sapiens genes: LIF, OSM, JAK2, STAT3, BDNF

Caption: Estrogenic effects on gp130 signaling. gp130 signaling plays an important role in the injured brain. Although quiescent in the healthy brain, on injury, STAT3 activation leads to transcription of genes that promote cell survival. STAT3 gene deletion studies show enhanced neuronal apoptosis and increased infarct size after middle cerebral artery occlusion. Estrogen has been shown to increase levels of activated STAT3; however, estrogen also increases inhibitors of the pathway, ERK1/2 and SOCS3. BDNF, brain-derived neurotrophic factor; VEFG, vascular endothelial growth factor.
Paper: Potential Age-Dependent Effects of Estrogen on Neural Injury. Rachel L. Leon, et al. Am J Pathol. 2011 Jun;178(6):2450-2460. PMC3124359, F1
Pathway figure: Estrogenic effects on gp130 signaling
